The Camphor Resistance or Fluoride Exporter (Fluc) Family (TC 1.A.43)

Transporter Classification Database family. Class 1: Channels/Pores; subclass 1.A: α-Type Channels. 31 transport systems.

1.A.43.1.1  The camphor resistance protein, CrcB or FluC (Hu et al. 1996; Sand et al. 2003). Exports fluoride selectively over chloride by an anion open channel mechanism (Stockbridge et al. 2013). The active transporter is a dimer of 4 TMS subunits arranged in an antiparallel transmembrane orientation (Stockbridge et al. 2014). In bacteria lacking Fluc, F- accumulates when the external medium is acidified as a predicted function of the transmembrane pH gradient. This weak acid accumulation effect, which results from the high pKa (3.4) and membrane permeability of HF, is abolished by Fluc channels (Ji et al. 2014). A proper tubulin network is required for functional Cx43 GJ channels, and mefloquineis a gap junction inhibitor (Picoli et al. 2019).
Example: CrcB of E. coli (P37002) [., Bacteria]
Substrates: fluoride, chloride
Protein: fluC (P37002) - Fluoride-specific ion channel FluC - Escherichia coli (strain K12) - 4 TMS - Cell inner membrane / Multi-pass membrane protein
PMIDs: 8844142, 8905232, 9278503, 16738553, 12904550, 15919996
Pfam: PF02537

1.A.43.1.2  Protein CrcB homologue 2
Example: crcB2 of Bacillus subtilis [Bacilli]
Substrates: fluoride, (R)-camphor
Protein: fluC2 (O07591) - Fluoride-specific ion channel FluC 2 - Bacillus subtilis (strain 168) - 4 TMS - Cell membrane / Multi-pass membrane protein
PMIDs: 9579061, 9384377
Pfam: PF02537

1.A.43.1.3  Putative fluoride-selective channel of 143 aas and 4 TMSs, CrcB.
Example: CreB of Propionibacterium acnes [Actinobacteria]
Substrates: fluoride
Protein: G7U9A2 - Putative fluoride ion transporter CrcB - Propionibacterium acnes ATCC 11828 - 4 TMS - Cell membrane / Multi-pass membrane protein

1.A.43.1.4  CreB homologue of 124 aas
Example: CrcB homologue of Methanocaldococcus fervens [Euryarchaea]
Substrates: fluoride, (R)-camphor
Protein: C7P777 - Putative fluoride ion transporter CrcB - Methanocaldococcus fervens (strain DSM 4213 / JCM 157852 / AG86) - 4 TMS - Cell membrane / Multi-pass membrane protein

1.A.43.1.5  CrcB homologue of 172 aas and 4 TMSs
Example: CrcB of Parvularcula bermudensis [Proteobacteria]
Substrates: fluoride, (R)-camphor
Protein: E0TB42 - Putative fluoride ion transporter CrcB - Parvularcula bermudensis (strain ATCC BAA-594 / HTCC2503 / KCTC 12087) - 4 TMS - Cell inner membrane / Multi-pass membrane protein

1.A.43.1.6  Putative fluoride exporter, CrcB.
Example: CrcB of Pelodictyon luteolum (Chlorobium luteolum) [Chlorobi]
Substrates: fluoride
Protein: fluC (Q3B199) - Fluoride-specific ion channel FluC - Chlorobium luteolum (strain DSM 273 / BCRC 81028 / 2530) (Pelodictyon luteolum) - 4 TMS - Cell inner membrane / Multi-pass membrane protein

1.A.43.1.7  Putative fluoride exporter, CrcB if 114 aas and 4 TMSs.
Example: CrcB of Thermococcus barophilus [Euryarchaea]
Substrates: fluoride
Protein: F0LJH3 - Putative fluoride ion transporter CrcB - Thermococcus barophilus (strain DSM 11836 / MP) - 4 TMS - Cell membrane / Multi-pass membrane protein

1.A.43.1.8  Uncharacterized protein of 151 aas and 4 TMSs.
Example: UP of Rothia mucilaginosa (Stomatococcus mucilaginosus) [Actinobacteria]
Protein: D2NQE5 - Integral membrane protein possibly involved in chromosome condensation - Rothia mucilaginosa (strain DY-18) - 4 TMS

1.A.43.1.9  Putative fluoride exporter, CrcB of 113 aas and 4 TMSs.
Example: UP of Haloquadratum walsbyi [Euryarchaea]
Substrates: fluoride
Protein: Q18FV1 - Putative fluoride ion transporter CrcB - Haloquadratum walsbyi (strain DSM 16790 / HBSQ001) - 4 TMS - Cell membrane / Multi-pass membrane protein

1.A.43.1.10  CrcB-like protein of 164 aas and 4 TMSs
Example: CreB of Mobiluncus curtisii (Falcivibrio vaginalis) [Actinobacteria]
Substrates: fluoride, (R)-camphor
Protein: D6ZH23 - CrcB-like protein - Mobiluncus curtisii (strain ATCC 43063 / DSM 2711 / V125) - 4 TMS

1.A.43.1.11  Putative fluoride transporter of 122 aas, CrcB
Example: CrcB of Campylobacter jejuni [Proteobacteria]
Substrates: fluoride
Protein: fluC (Q9PHZ4) - Fluoride-specific ion channel FluC - Campylobacter jejuni subsp. jejuni serotype O:2 (strain ATCC 700819 / NCTC 11168) - 4 TMS - Cell inner membrane / Multi-pass membrane protein

1.A.43.1.12  CreB of 168 aas and 4 TMSs
Example: CreB of Brachybacterium faecium
Substrates: fluoride, (R)-camphor
Protein: C7MG85 - Putative fluoride ion transporter CrcB - Brachybacterium faecium (strain ATCC 43885 / DSM 4810 / NCIB 9860) - 4 TMS - Cell membrane / Multi-pass membrane protein

1.A.43.1.13  CreB of 123 aas and 4 TMSs.
Example: CreB of Aequorivita sublithincola
Substrates: fluoride, (R)-camphor
Protein: I3YSC9 - Putative fluoride ion transporter CrcB - Aequorivita sublithincola (strain DSM 14238 / LMG 21431 / ACAM 643 / 9-3) - 4 TMS - Cell inner membrane / Multi-pass membrane protein

1.A.43.1.14  CrcB, putative fluoride channel protein of 124 aas and 4 TMSs
Example: CrcB of Lactobacillus kefiranofaciens
Substrates: fluoride
Protein: F6CB17 - Putative fluoride ion transporter CrcB - Lactobacillus kefiranofaciens (strain ZW3) - 4 TMS - Cell membrane / Multi-pass membrane protein

1.A.43.1.15  CrcB of 133 aas and 4 TMSs.
Example: CrcB of Halorubrum coriense
Substrates: fluoride, (R)-camphor
Protein: M0ERE7 - Putative fluoride ion transporter CrcB - Halorubrum coriense DSM 10284 - 4 TMS - Cell membrane / Multi-pass membrane protein

1.A.43.1.16  Fluc homologue of 453 aas and 9 putative TMSs.
Example: Fluc of Acanthamoeba castellanii
Substrates: fluoride
Protein: ACA1_181910 (L8H804) - CrcB family protein - Acanthamoeba castellanii str. Neff - 9 TMS

1.A.43.1.17  Fluoride ion channel of 128 aas and 4 TMSs, Fluc or CrcB. The crystal structure is known (PDB5A40; 5A43).
Example: Fluc of Bordetella pertussis
Substrates: fluoride
Protein: fluC (Q7VYU0) - Fluoride-specific ion channel FluC - Bordetella pertussis (strain Tohama I / ATCC BAA-589 / NCTC 13251) - 4 TMS - Cell inner membrane / Multi-pass membrane protein
Structures: 5a40, 5NKQ, 6BQO

1.A.43.1.18  Fluoride transporter,CrcB of 122 aas and 4 TMSs (Baker et al. 2012). It is important for reducing fluoride concentrations in the cell, thus reducing its toxicity. Several of these fluoride exporter genes are regulated by fluoride-regulated riboswitches. M. extorquens has several F- exporters that are regulated by F--riboswithches because this organims can use halogenated hydrocarbons as carbon sources, and they release the toxic halogen ion into the cytoplasm. They need to pump it out to survive. (Baker et al. 2012)
Example: CrcB of Methylorubrum extorquens (strain DSM 6343 / CIP 106787 / DM4) (Methylobacterium extorquens)
Protein: C7CD71 - Putative fluoride ion transporter CrcB - Methylorubrum extorquens (strain DSM 6343 / CIP 106787 / DM4) - 4 TMS - Cell inner membrane / Multi-pass membrane protein

1.A.43.2.1  CrcB-like protein of 307 aas and 6 TMSs in an apparent 3 + 3 arrangement.
Example: CrcB homologue of Tetrahymena thermophila [Ciliates]
Substrates: fluoride, (R)-camphor
Protein: TTHERM_00075880 (Q23G77) - CrcB-like protein - Tetrahymena thermophila (strain SB210) - 6 TMS

1.A.43.2.2  Uncharacterized protein of 372 aas and 9 - 10 TMSs
Example: UP of Kazachstania africana (Kluyveromyces africanus) [Fungi]
Protein: H2AV64 - Uncharacterized protein - Kazachstania africana (strain ATCC 22294 / BCRC 22015 / CBS 2517 / CECT 1963 / NBRC 1671 / NRRL Y-8276) (Yeast) - 9 TMS

1.A.43.2.3  CrcB domain containing protein of 310 aas and 9 TMSs in a 4 + 5 arrangement, with both halves showing sequence similarity with the 4 TMS CrcB of E. coli.
Example: CrcB homologue of Schizosaccharomyces cryophilus [Yeast]
Substrates: fluoride, (R)-camphor
Protein: S9W181 - CRCB domain-containing protein - Schizosaccharomyces cryophilus (strain OY26 / ATCC MYA-4695 / CBS 11777 / NBRC 106824 / NRRL Y48691) (Fission yeast) - 9 TMS

1.A.43.2.4  Plasma membrane fluoride ( > chloride) export channel of 375 aas and 8 TMSs, FEX1 (Li et al. 2013). The two homologous 4 TMS domains are functionally assymetric (Smith et al. 2015). There are two very similar fex genes in S. cerevisiae, the other having TC# 1.A.43.2.5. Fex1 is consitutively synthesized (Smith et al. 2015).
Example: FEX1 of Saccharomyces cerevisiae [Fungi]
Substrates: fluoride, chloride
Protein: FEX1 (Q08913) - Fluoride export protein 1 - Saccharomyces cerevisiae (strain ATCC 204508 / S288c) (Baker's yeast) - 8 TMS - Membrane / Multi-pass membrane protein

1.A.43.2.5  Fluoride exporter, FEX2 of 375 aas and 8 TMSs (Li et al. 2013). Overexpression of five genes in a FEX1/FEX2 deletion strain, SSU1, YHB1, IPP1, PHO87, and PHO90, concerned with nitrate and phosphate transport, increase fluoride tolerance by 2- to 10-fold (Johnston and Strobel 2019).
Example: FEX2 of Saccharomyces cerevisiae [Fungi]
Substrates: fluoride
Protein: FEX2 (Q08991) - Fluoride export protein 2 - Saccharomyces cerevisiae (strain ATCC 204508 / S288c) (Baker's yeast) - 8 TMS - Membrane / Multi-pass membrane protein

1.A.43.2.6  Fluoride exporter, FEX, of 526 aas and 10 putative TMSs (Li et al. 2013).
Example: FEX of Neurospora crassa [Fungi]
Substrates: fluoride
Protein: fex-1 (Q7SB51) - Fluoride export protein 1 - Neurospora crassa (strain ATCC 24698 / 74-OR23-1A / CBS 708.71 / DSM 1257 / FGSC 987) - 9 TMS

1.A.43.2.7  Camphor resistance CrcB protein of 461 aas and 9 putative TMSs.
Example: CrcB of Arabidopsis thaliana [Plants]
Substrates: (R)-camphor
Protein: AT2G41705 (Q8RYE2) - Camphor resistance CrcB-like protein - Arabidopsis thaliana (Mouse-ear cress) - 9 TMS

1.A.43.2.8  Uncharacterized protein of 405 aas and 8 putative TMSs.
Example: UP of Ciona intestinalis (Transparent sea squirt) (Ascidia intestinalis) [Animals]
Protein: LOC100176892 (F6XSK1) - Uncharacterized protein - Ciona intestinalis (Transparent sea squirt) - 6 TMS

1.A.43.2.9  Uncharacterized protein of 460 aas and 9 TMSs/
Example: UP of Phytophthora parasitica
Protein: W2RJE2 - Uncharacterized protein - Phytophthora parasitica (strain INRA-310) - 9 TMS

1.A.43.3.1  CreB of 346 aas and 4 TMSs.
Example: CreB of Bifidobacterium longum
Substrates: fluoride, (R)-camphor
Protein: D6ZXD9 - Putative fluoride ion transporter CrcB - Bifidobacterium longum subsp. longum (strain JDM301) - 4 TMS - Cell membrane / Multi-pass membrane protein

1.A.43.3.2  Putative fluoride channel, CrcB, of 180 aas and 4 TMSs.
Example: CrcB of Scardovia wiggsiae
Substrates: fluoride
Protein: J0LLE1 - Putative fluoride ion transporter CrcB - Scardovia wiggsiae F0424 - 4 TMS - Cell membrane / Multi-pass membrane protein

1.A.43.3.3  Putative fluoride ion channnel, CrcB, of 178 aas and 4 TMSs
Example: CrcB of Bifidobacterium longum
Substrates: fluoride
Protein: B3DT22 - Putative fluoride ion transporter CrcB - Bifidobacterium longum (strain DJO10A) - 4 TMS - Cell membrane / Multi-pass membrane protein

1.A.43.3.4  Putative fluoride ion channel, CrcB, with 310 aas and 4 TMSs.
Example: CrcB of Bifidobacterium animalis subsp. lactis
Substrates: fluoride
Protein: B8DVC3 - Putative fluoride ion transporter CrcB - Bifidobacterium animalis subsp. lactis (strain AD011) - 4 TMS - Cell membrane / Multi-pass membrane protein